(S)-3-hydroxy-(5Z)-dodecenoyl-CoA (cpd33003) in ModelSEED biochemistry

formula C33H52N7O18P3S, charge -4, mass 959.791; SMILES CCCCCC/C=C\C[C@H](O)CC(=O)SCCNC(=O)CCNC(=O)[C@H](O)C(C)(C)COP(=O)([O-])OP(=O)([O-])OC[C@H]1O[C@@H](n2cnc3c(N)ncnc32)[C@H](O)[C@@H]1OP(=O)([O-])[O-]; InChIKey AYORDFMYYBNSBO-QCCSJADRSA-J

Synonyms: (S)-3-hydroxy-12:1-delta5-CoA; (S)-3-hydroxy-5-cis-dodecenoyl-CoA

MetaCyc CPD-19151

Formed in:
- NADH + H+ + 3-oxo-(5Z)-dodecenoyl-CoA <=> NAD + (S)-3-hydroxy-(5Z)-dodecenoyl-CoA (rxn47879)
Consumed in:
- (S)-3-hydroxy-(5Z)-dodecenoyl-CoA <=> H2O + (2E,5Z)-dodecenoyl-CoA (rxn41507)